A compound

Properties
- Formula: C41H28O27
- Exact mass: 952.0818
- Mol weight: 952.6448

Classification
- Phytochemical compounds > Others > Tannins and galloyl derivatives > Ellagitannins

The compound described above: Geraniin
KEGG compound C10230

Cross-references
- CAS: 60976-49-0
- PubChem: 12416
- ChEBI: 5328
- KNApSAcK: C00002926
- 3DMET: B03657
- NIKKAJI: J338.246J
